Imam2013 - Metabolic network in Rhodobacter sphaeroides (iRsp1140) (BioModels MODEL1304240000): Glycerophospholipid metabolism
Organism: Cereibacter sphaeroides
26 reactions and 23 genes.

reaction | equation | compartment | EC | gene rule | PMID
RXN0361: glycerol kinase | ATP + Glycerol ⇌ ADP + sn-Glycerol3-phosphate + H | cytosol | - | RSP_2662 | -
RXN0362: glycerol-3-phosphate dehydrogenase | sn-Glycerol3-phosphate + FAD ⇌ Glyceronephosphate + FADH2 | cytosol | - | RSP_2670 or RSP_1510 | -
RXN0363: putative glycerol-3-phosphate acyltransferase PlsX | sn-Glycerol3-phosphate + Acyl-CoA ⇌ 1-Acyl-sn-glycerol3-phosphate + CoA | cytosol | - | RSP_2613 or RSP_1004 | -
RXN0375: phospholipid/glycerol acyltransferase | Phosphatidate + CoA ⇌ 1-Acyl-sn-glycerol3-phosphate + Acyl-CoA | cytosol | - | RSP_0735 or RSP_3827 | -
RXN0368: CDP-diacylglycerol--glycerol-3-phosphate 3-phosphatidyltransferase | CDP-diacylglycerol + sn-Glycerol3-phosphate ⇌ CMP + Phosphatidylglycerophosphate + H | cytosol | - | RSP_1073 | -
RXN0373: putative phosphatidylglycerophosphatase A | Phosphatidylglycerophosphate + H2O → Phosphatidylglycerol + Orthophosphate | cytosol | - | RSP_2834 | -
RXN1352: Cardiolipin synthase | Phosphatidylglycerol + CDP-diacylglycerol + H ⇌ Cardiolipin + CMP | cytosol | - | RSP_0473 | -
RXN0369: S-adenosylmethionine-diacylglycerol 3-amino-3-carboxypropyl transferase | 1,2-Diacyl-sn-glycerol + S-Adenosyl-L-methionine ⇌ Diacylglycerylhomoserine + 5'-Methylthioadenosine | cytosol | - | RSP_0856 | -
RXN0370: S-adenosylmethionine-diacylgycerolhomoserine-N-methlytransferase | Diacylglycerylhomoserine + 3 S-Adenosyl-L-methionine ⇌ Diacylglyceryl-N,N,N-trimethylhomoserine + 3 S-Adenosyl-L-homocysteine | cytosol | - | RSP_0857 | -
RXN0364: phosphatidylethanolamine N-methyltransferase / phosphatidyl-N-methylethanolamine N-methyltransferase | S-Adenosyl-L-methionine + Phosphatidylethanolamine ⇌ S-Adenosyl-L-homocysteine + Phosphatidyl-N-methylethanolamine | cytosol | - | RSP_0721 | -
RXN0365: phosphatidylethanolamine N-methyltransferase / phosphatidyl-N-methylethanolamine N-methyltransferase | S-Adenosyl-L-methionine + Phosphatidyl-N-methylethanolamine ⇌ S-Adenosyl-L-homocysteine + Phosphatidyl-N-dimethylethanolamine | cytosol | - | RSP_0721 | -
RXN0366: phosphatidylethanolamine N-methyltransferase / phosphatidyl-N-methylethanolamine N-methyltransferase | S-Adenosyl-L-methionine + Phosphatidyl-N-dimethylethanolamine ⇌ S-Adenosyl-L-homocysteine + Phosphatidylcholine | cytosol | - | RSP_0721 | -
RXN0377: phospholipase D/transphosphatidylase | Phosphatidylcholine + H2O ⇌ Phosphatidate + Choline + H | cytosol | - | RSP_0113 | -
RXN0383: putative choline kinase | ATP + Choline ⇌ ADP + Cholinephosphate | cytosol | - | RSP_1457 | -
RXN0384: CDP-diacylglycerol-choline O-phosphatidyltransferase | CDP-diacylglycerol + Choline ⇌ CMP + Phosphatidylcholine + H | cytosol | - | RSP_0565 | -
RXN0371: phosphatidate cytidylyltransferase | CTP + Phosphatidate + H → Diphosphate + CDP-diacylglycerol | cytosol | - | RSP_2708 | -
RXN0367: CDP-alcohol phosphatidyltransferase | CDP-diacylglycerol + L-Serine ⇌ CMP + Phosphatidylserine + H | cytosol | - | RSP_0720 | -
RXN0372: phosphatidylserine decarboxylase | Phosphatidylserine + H → Phosphatidylethanolamine + CO2 | cytosol | - | RSP_0719 | -
RXN0378: phospholipase D/transphosphatidylase | Phosphatidylethanolamine + H2O → Phosphatidate + Ethanolamine + H | cytosol | - | RSP_0113 | -
RXN0376: diacylglycerol kinase | ATP + 1,2-Diacyl-sn-glycerol ⇌ ADP + Phosphatidate + H | cytosol | - | RSP_3087 | -
RXN1721: ethanolamine ammonia-lyase (acetaldehyde-forming) | Ethanolamine → Acetaldehyde + NH3 | cytosol | - | ? | -
RXN1323 | ATP + Hexadecanoicacid + CoA → Diphosphate + AMP + Acyl-CoA | cytosol | - | RSP_1041 | -
RXN1349 | ATP + Octadecanoicacid + CoA → Diphosphate + AMP + Acyl-CoA | cytosol | - | RSP_2279 | -
RXN1350 | ATP + (9Z)-Hexadecenoicacid + CoA → Diphosphate + AMP + Acyl-CoA | cytosol | - | RSP_2279 | -
RXN1351 | ATP + (11E)-Octadecenoicacid + CoA → Diphosphate + AMP + Acyl-CoA | cytosol | - | RSP_2279 | -
RXN1767: Phosphoethanolamine phosphohydrolase | Ethanolamine phosphate + H2O → Ethanolamine + Orthophosphate + H | cytosol | - | ? | -

Genes: RSP_2662, RSP_2670, RSP_1510, RSP_2613, RSP_1004, RSP_0721, RSP_0720, RSP_1073, RSP_0856, RSP_0857, RSP_2708, RSP_0719, RSP_2834, RSP_0735, RSP_3827, RSP_3087, RSP_0113, RSP_1457, RSP_0565, RSP_1041, RSP_2279, RSP_0473, ?